Pathway figure: Diagnosis and clinical management of enzymopathies
Paper: Diagnosis and clinical management of enzymopathies. Lucio Luzzatto. Hematology Am Soc Hematol Educ Program. 2021 Dec 10;2021(1):341-352. PMC8791163, F1

Caption: Red blood cell metabolism. Glycolysis (the Embden-Meyerhof pathway) generates ATP required for cation transport and for membrane maintenance, while NADH maintains hemoglobin iron in a reduced state. The hexose monophosphate shunt generates the NADPH that is used to reduce GSH, which protects the red blood cell against oxidant stress (); 6-phosphogluconate, after decarboxylation, can be recycled via pentose sugars to glycolysis. At the side of glycolysis is the Rapoport-Luebering cycle, which provides 2,3-isphosphoglycerate (2,3-DPG): its level is a critical determinant of the oxygen affinity of hemoglobin. G6PD deficiency is highly prevalent in many parts of the world (); all other enzymopathies are rare to ultrarare. Among them, the order of prevalence is PK, followed by P5N, followed by GPI.
